NAD-dependent protein deacetylase sirtuin-2 (gene SIRT2, UniProt Q8IXJ6, HMDBP08880, locus 19q13); also called SIR2-like protein 2, Regulatory protein SIR2 homolog 2

Organism: Homo sapiens
EC: 2.3.1.286, 2.3.1.-
Location: Cytoplasm; cytoskeleton
General function: Involved in zinc ion binding
Specific function: NAD-dependent protein deacetylase, which deacetylates internal lysines on histone and non-histone proteins. Deacetylates 'Lys-40' of alpha-tubulin. Involved in the control of mitotic exit in the cell cycle, probably via its role in the regulation of cytoskeleton. Deacetylates PCK1, opposing proteasomal degradation. Deacetylates 'Lys-310' of RELA.
Domains: SIR2 (PF02146)

Reactions:
NAD+an acetylprotein = Niacinamide + O-acetyl-ADP-ribose + a protein (experimental data)

Associated metabolites:
NAD; Niacinamide; O-acetyl-ADP-ribose

Gene Ontology:
Biological process: response to redox state; cell division; mitosis; chromatin silencing at telomere; regulation of phosphorylation; protein ADP-ribosylation; proteasomal ubiquitin-dependent protein catabolic process; chromatin silencing at rDNA; negative regulation of striated muscle tissue development; regulation of exit from mitosis
Cellular component: cytoplasm; microtubule; chromatin silencing complex
Function: ion binding; cation binding; metal ion binding; binding; nucleotide binding; catalytic activity; hydrolase activity; hydrolase activity, acting on carbon-nitrogen (but not peptide) bonds; transition metal ion binding; zinc ion binding; nad or nadh binding; nad binding; hydrolase activity, acting on carbon-nitrogen (but not peptide) bonds, in linear amides
Molecular function: metal ion binding; zinc ion binding; NAD+ binding; NAD-dependent histone deacetylase activity; tubulin deacetylase activity; ubiquitin binding
Process: metabolic process; cellular process; biological regulation; regulation of biological process; regulation of metabolic process; regulation of macromolecule metabolic process; regulation of gene expression; regulation of transcription; macromolecule metabolic process; macromolecule modification; protein modification process; post-translational protein modification; protein amino acid deacetylation; gene silencing; chromatin silencing

References:
PMID 14702039, PMID 15489334, PMID 10931946, PMID 19369195, PMID 18088087, PMID 19413330, PMID 16079181, PMID 10381378, PMID 10393250, PMID 12065666, PMID 11483616, PMID 11812793, PMID 12620231, PMID 12697818, PMID 12963026, PMID 11427894